Reaction: ATP + Deoxyadenosine <-> ADP + dAMP (SABIO-RK)

Bombyx mori: deoxynucleoside kinase (EC 2.7.1.145), Q9BKL3. Source: Deoxyribonucleoside kinases belonging to the thymidine kinase 2 (TK2)-like group vary significantly in substrate specificity, kinetics and feed-back regulation (PMID 11812127).
  ATP + Deoxyadenosine => dAMP + ADP; rate law Hill Cooperativity; recombinant; pH 7.8, 37 °C; Hill coefficient(Deoxyadenosine) 1.7, S_half(Deoxyadenosine) 0.000501 M, Vmax 7.667e-05 katal g^-1, concentration(ATP) 0.00015 M
Bos taurus: deoxyguanosine kinase (EC 2.7.1.113), DGUOK (Q2KIN2). Source: Substrate specificity of mitochondrial 2'-deoxyguanosine kinase. Efficient phosphorylation of 2-chlorodeoxyadenosine (PMID 7901204).
  ATP + Deoxyadenosine => ADP + dAMP; tissue brain; pH 8, 37 °C; Vmax 4.817e-08 mol s^-1 g^-1, concentration(ATP) 0.005 M, Vmax/Km(Deoxyadenosine) 0.0008 l g^-1 s^-1, Km(Deoxyadenosine) 6e-05 M
Dictyostelium discoideum: deoxyguanosine kinase (EC 2.7.1.113), dgk (Q54UT2). Source: Dictyostelium discoideum salvages purine deoxyribonucleosides by highly specific bacterial-like deoxyribonucleoside kinases (PMID 17448496).
  ATP + Deoxyadenosine => dAMP + ADP; rate law Michaelis-Menten; recombinant; pH 8, 22 °C; kcat/Km(Deoxyadenosine) 23 M^-1 s^-1, Km(Deoxyadenosine) 0.000206 M, Vmax 1.333e-07 mol s^-1 g^-1, concentration(ATP) 0.0025 M, concentration(Deoxyadenosine) 1e-06 to 0.0001 M, kcat 0.0047 s^-1
Dictyostelium discoideum: deoxyadenosine kinase (EC 2.7.1.76), dak (Q54YL2). Source: Dictyostelium discoideum salvages purine deoxyribonucleosides by highly specific bacterial-like deoxyribonucleoside kinases (PMID 17448496).
  ATP + Deoxyadenosine => dAMP + ADP; rate law Michaelis-Menten; recombinant; pH 8, 22 °C; concentration(Deoxyadenosine) 1e-06 to 0.0001 M, concentration(ATP) 0.0025 M, kcat 3.7 s^-1, kcat/Km(Deoxyadenosine) 1.6e+05 M^-1 s^-1, Vmax 0.0001283 ± 1.833e-05 mol s^-1 g^-1, Km(Deoxyadenosine) 2.27e-05 ± 2e-07 M
Drosophila melanogaster: deoxynucleoside kinase (EC 2.7.1.145), dnk (Q9XZT6). Source: Cloning and characterization of the multisubstrate deoxyribonucleoside kinase of Drosophila melanogaster (PMID 10446143).
  ATP + Deoxyadenosine => dAMP + ADP; rate law Michaelis-Menten; recombinant; pH 8, 37 °C; Km(Deoxyadenosine) 0.000373 M, concentration(ATP) 0.0025 M, Vmax/Km(Deoxyadenosine) 0.6667 l g^-1 s^-1, Vmax 0.0002528 mol s^-1 g^-1
Drosophila melanogaster: deoxynucleoside kinase (EC 2.7.1.145), dnk (Q9XZT6). Source: Functional expression of a multisubstrate deoxyribonucleoside kinase from Drosophila melanogaster and its C-terminal deletion mutants (PMID 10692477).
  Deoxyadenosine + ATP => dAMP + ADP; rate law Michaelis-Menten; recombinant; pH 8, 37 °C; Km(Deoxyadenosine) 0.000225 M, kcat 20.6 s^-1, kcat/Km(Deoxyadenosine) 9.2e+04 M^-1 s^-1, concentration(Deoxyadenosine) 5.8e-05 to 0.002 M, concentration(ATP) 0.0025 M, Vmax 0.0007117 mol s^-1 g^-1
Drosophila melanogaster: deoxynucleoside kinase (EC 2.7.1.145), dnk (Q9XZT6). Source: Active site mutants of Drosophila melanogaster multisubstrate deoxyribonucleoside kinase (PMID 12823558).
  Deoxyadenosine + ATP => dAMP + ADP; rate law Michaelis-Menten; recombinant; pH 7.6, 37 °C; Km(Deoxyadenosine) 0.000373 M, concentration(ATP) 0.0025 M, Vmax 0.0002528 mol s^-1 g^-1
  ATP + Deoxyadenosine => dAMP + ADP; Vmax 0.000121 mol s^-1 g^-1, Km(Deoxyadenosine) 0.000625 M, concentration(ATP) 0.0025 M
Drosophila melanogaster: deoxynucleoside kinase (EC 2.7.1.145), dnk (Q9XZT6). Source: Four deoxynucleoside kinase activities from Drosophila melanogaster are contained within a single monomeric enzyme, a new multifunctional deoxynucleoside kinase (PMID 9461577).
  Deoxyadenosine + ATP => dAMP + ADP; tissue Schneider S2 cell; rate law Michaelis-Menten; pH 8, 37 °C; kcat/Km(Deoxyadenosine) 1.6e+05 M^-1 s^-1, Km(Deoxyadenosine) 0.000109 M, Vmax 0.0005917 mol s^-1 g^-1, kcat 18 to 19 s^-1, concentration(ATP) 0.0025 M, concentration(Deoxyadenosine) 5e-06 to 0.00045 M
  Deoxyadenosine + ATP => dAMP + ADP; tissue Schneider S2 cell; inhibited by Thymidine; rate law Competitive inhibition; pH 8, 37 °C; concentration(ATP) 0.0025 M, concentration(Deoxyadenosine) 1e-05 M, Ki(Thymidine) 2e-06 M
  Deoxyadenosine + ATP => dAMP + ADP; tissue Schneider S2 cell; inhibited by Deoxyguanosine; rate law Competitive inhibition; pH 8, 37 °C; concentration(Deoxyadenosine) 1e-05 M, concentration(ATP) 0.0025 M, Ki(Deoxyguanosine) 0.0004 M
Homo sapiens: adenosine kinase (EC 2.7.1.20).
  ATP + Deoxyadenosine => dAMP + ADP; rate law Michaelis-Menten; pH 6, 37 °C; Km(Deoxyadenosine) 0.0026 M, Vmax 2.056e-08 mol s^-1 g^-1, concentration(Deoxyadenosine) 0.001 M, concentration(ATP) 0.01 M
  ATP + Deoxyadenosine => dAMP + ADP; rate law Michaelis-Menten; pH 7.5, 37 °C; Km(Deoxyadenosine) 0.000741 M, concentration(ATP) 0.01 M, Vmax 4.806e-08 mol s^-1 g^-1, concentration(Deoxyadenosine) 0.001 M
Homo sapiens: adenosine kinase (EC 2.7.1.20), ADK (P55263). Source: Purine nucleoside kinases in human T- and B-lymphoblasts (PMID 6315069).
  Deoxyadenosine + ATP => ADP + dAMP; tissue T-lymphocyte; rate law Michaelis-Menten; pH 8, 37 °C; Vmax 2.38e-08 mol s^-1 g^-1, concentration(ATP) 0.01 M, Km(Deoxyadenosine) 1.5e-05 M, concentration(Deoxyadenosine) 1e-06 to 0.0005 M
Homo sapiens: deoxycytidine kinase (EC 2.7.1.74).
  Deoxyadenosine + ATP => dAMP + ADP; rate law Michaelis-Menten; pH 7.5; Vmax 1.4e-05 mol s^-1 g^-1, Km(Deoxyadenosine) 8e-05 M, concentration(ATP) 0.0025 M
  ATP + Deoxyadenosine => dAMP + ADP; rate law Biphasic; pH 7.5, 37 °C; Vmax 1.361e-06 mol s^-1 g^-1, Km(Deoxyadenosine) 7.5e-05 M, concentration(Deoxyadenosine) 1e-05 to 0.001 M, Km(Deoxyadenosine) 0.0003 M, concentration(ATP) 0.0005 to 0.01 M, Vmax 2.361e-06 mol s^-1 g^-1
  ATP + Deoxyadenosine => ADP + dAMP; rate law Biphasic; pH 7.5, 37 °C; Km(Deoxyadenosine) 0.00053 M, Km(Deoxyadenosine) 0.0003 M, concentration(Deoxyadenosine) 1e-05 to 0.001 M, concentration(ATP) 0.0005 to 0.01 M, Vmax 4.333e-07 mol s^-1 g^-1, Vmax 2.083e-07 mol s^-1 g^-1
Homo sapiens: deoxycytidine kinase (EC 2.7.1.74), DCK (P27707). Source: Cloning and characterization of the multisubstrate deoxyribonucleoside kinase of Drosophila melanogaster (PMID 10446143).
  ATP + Deoxyadenosine => ADP + dAMP; inhibited by 2-Chloro-2'-deoxyadenosine; concentration(ATP) 0.0025 M, IC50(2-Chloro-2'-deoxyadenosine) 5.75e-06 ± 1e-06 M, concentration(Deoxyadenosine) 1e-06 M
  ATP + Deoxyadenosine => dAMP + ADP; inhibited by Cytarabine; concentration(ATP) 0.0025 M, IC50(1-beta-D-Arabinofuranosylcytosine) 5.19e-06 ± 1.64e-06 M, concentration(Deoxyadenosine) 1e-06 M
  ATP + Deoxyadenosine => ADP + dAMP; inhibited by Zalcitabine; concentration(Deoxyadenosine) 1e-06 M, IC50(2',3'-Dideoxycytidine) 0.000124 ± 4e-06 M, concentration(ATP) 0.0025 M
  Deoxyadenosine + ATP => ADP + dAMP; inhibited by 2',2'-Difluorodeoxycytidine; IC50(2',2'-Difluorodeoxycytidine) 6.3e-06 ± 1.8e-07 M, concentration(Deoxyadenosine) 1e-06 M, concentration(ATP) 0.0025 M
  ATP + Deoxyadenosine => ADP + dAMP; inhibited by 2'-Deoxy-3'-thiacytidine; concentration(ATP) 0.0025 M, IC50(2'-Deoxy-3'-thiacytidine) 1.25e-05 ± 7.9e-06 M, concentration(Deoxyadenosine) 1e-06 M
  ATP + Deoxyadenosine => ADP + dAMP; inhibited by 2'-Deoxycytidine; IC50(2'-Deoxycytidine) 1.8e-07 ± 1e-07 M, concentration(ATP) 0.0025 M, concentration(Deoxyadenosine) 1e-06 M
Homo sapiens: deoxycytidine kinase (EC 2.7.1.74), DCK (P27707). Source: Purine nucleoside kinases in human T- and B-lymphoblasts (PMID 6315069).
  ATP + Deoxyadenosine => ADP + dAMP; tissue T-lymphocyte; rate law Michaelis-Menten; pH 8, 37 °C; Km(Deoxyadenosine) 0.00015 M, Vmax 1.092e-08 mol s^-1 g^-1, concentration(ATP) 0.01 M, concentration(Deoxyadenosine) 1e-06 to 0.0005 M
Homo sapiens: deoxyadenosine kinase (EC 2.7.1.76).
  Deoxyadenosine + ATP => dAMP + ADP; pH 7.4; concentration(Deoxyadenosine) 0.0001 to 0.002 M, specific enz. activity 3.944e-08 mol s^-1 g^-1, Km(Deoxyadenosine) 0.000293 M, concentration(ATP) 0.005 M
Homo sapiens: deoxyadenosine kinase (EC 2.7.1.76). Source: Biochemical basis for differential deoxyadenosine toxicity to T and B lymphoblasts: role for 5'-nucleotidase (PMID 221924).
  Deoxyadenosine + ATP => ADP + dAMP; tissue MGL-8 cell; pH 7.4; specific enz. activity 2.806e-08 mol s^-1 g^-1, concentration(ATP) 0.005 M, Km(Deoxyadenosine) 0.000307 M, concentration(Deoxyadenosine) 0.0001 to 0.002 M
Lactobacillus acidophilus: deoxyadenosine kinase (EC 2.7.1.76).
  Deoxyadenosine + ATP => ADP + dAMP; rate law Inhibition; recombinant; pH 8, 20 °C; Ki(dATP) 1e-06 M, Ki(dATP) 1.4e-06 M
  ATP + Deoxyadenosine => dAMP + ADP; recombinant; pH 8, 20 °C; concentration(ATP) 0.01 M, concentration(Deoxyadenosine) 0.0002 M, Km(ATP) 0.00044 M, Km(Deoxyadenosine) 2.8e-06 M
Lactobacillus acidophilus: deoxyadenosine kinase (EC 2.7.1.76). Source: Multisubstrate analogs for deoxynucleoside kinases. Triphosphate end products and synthetic bisubstrate analogs exhibit identical modes of binding and are useful probes for distinguishing kinetic mechanisms (PMID 3023328).
  ATP + Deoxyadenosine => dAMP + ADP; inhibited by 2'-Deoxyadenonosine 5'-adenosine 5'''-P1,P4-tetraphosphate; rate law Noncompetitive inhibition; pH 8, 20 °C; concentration(Deoxyadenosine) 2.5e-06 to 2e-05 M, Ki(2'-Deoxyadenonosine 5'-adenosine 5'''-P1,P4-tetraphosphate) 2.1e-06 M, Kd(ATP) 8.5e-05 M, concentration(ATP) 0.0003 M, concentration(2'-Deoxyadenonosine 5'-adenosine 5'''-P1,P4-tetraphosphate) 2.5e-06 to 7.5e-06 M
  ATP + Deoxyadenosine => ADP + dAMP; inhibited by 2'-Deoxyadenonosine 5'-adenosine 5'''-P1,P4-tetraphosphate; rate law Competitive inhibition; pH 8, 20 °C; concentration(Deoxyadenosine) 1e-05 M, concentration(2'-Deoxyadenonosine 5'-adenosine 5'''-P1,P4-tetraphosphate) 2e-06 to 1e-05 M, concentration(ATP) 8e-05 to 0.0005 M, Km(ATP) 0.00011 M, Ki(2'-Deoxyadenonosine 5'-adenosine 5'''-P1,P4-tetraphosphate) 2e-06 M
  Deoxyadenosine + ATP => dAMP + ADP; inhibited by dATP; rate law Noncompetitive inhibition; pH 8, 20 °C; concentration(dATP) 0 to 2e-06 M, Ki(dATP) 5e-07 M, Kd(ATP) 0.00011 M, concentration(Deoxyadenosine) 2e-06 to 2e-05 M, concentration(ATP) 0.0001 M
  ATP + Deoxyadenosine => ADP + dAMP; inhibited by dATP; rate law Competitive inhibition; pH 8, 20 °C; Ki(dATP) 9e-07 M, concentration(dATP) 0 to 2e-06 M, concentration(ATP) 5e-05 to 0.001 M, concentration(Deoxyadenosine) 1e-05 M
  ATP + Deoxyadenosine => dAMP + ADP; inhibited by 2'-Deoxyadenonosine 5'-adenosine 5'''-P1,P4-tetraphosphate; rate law Ordered Bi Bi with dead-end inhibition; pH 8, 20 °C; Km(ATP) 0.00011 M, concentration(2'-Deoxyadenonosine 5'-adenosine 5'''-P1,P4-tetraphosphate) 2e-06 to 1e-05 M, concentration(Deoxyadenosine) 2.5e-06 to 2e-05 M, Ki(2'-Deoxyadenonosine 5'-adenosine 5'''-P1,P4-tetraphosphate) 2e-06 to 2.1e-06 M, concentration(ATP) 8e-05 to 0.0005 M
  ATP + Deoxyadenosine => dAMP + ADP; inhibited by dATP; rate law Ordered Bi Bi with dead-end inhibition; pH 8, 20 °C; concentration(dATP) 0 to 2e-06 M, Km(ATP) 0.00011 M, Ki(dATP) 5e-07 to 9e-07 M, concentration(Deoxyadenosine) 2e-06 to 2e-05 M, concentration(ATP) 5e-05 to 0.001 M
Lactobacillus acidophilus: deoxyadenosine kinase (EC 2.7.1.76). Source: Directed mutagenesis of deoxyguanosine site at arginine 79 up-regulates turnover on deoxyadenosine kinase subunit of heterodimeric enzyme from Lactobacillus acidophilus R26 (PMID 7896799).
  ATP + Deoxyadenosine => dAMP + ADP; inhibited by dATP; Ki(dATP) 3.1e-07 M, Ki(dATP) 6.4e-07 M
Lactobacillus acidophilus: deoxyadenosine kinase (EC 2.7.1.76), Q7M0X4. Source: Multisubstrate analogs for deoxynucleoside kinases. Triphosphate end products and synthetic bisubstrate analogs exhibit identical modes of binding and are useful probes for distinguishing kinetic mechanisms (PMID 3023328).
  Deoxyadenosine + ATP => ADP + dAMP; inhibited by 2'-Deoxyadenonosine 5'-adenosine 5'''-P1,P4-tetraphosphate; rate law Noncompetitive inhibition; pH 8, 20 °C; concentration(Deoxyadenosine) 2e-06 to 2e-05 M, concentration(2'-Deoxyadenonosine 5'-adenosine 5'''-P1,P4-tetraphosphate) 2e-06 to 1e-05 M, concentration(ATP) 0.0003 M, Kd(ATP) 0.00012 M, Ki(2'-Deoxyadenonosine 5'-adenosine 5'''-P1,P4-tetraphosphate) 2.3e-06 M
  ATP + Deoxyadenosine => dAMP + ADP; inhibited by 2'-Deoxyadenonosine 5'-adenosine 5'''-P1,P4-tetraphosphate; rate law Competitive inhibition; pH 8, 20 °C; concentration(2'-Deoxyadenonosine 5'-adenosine 5'''-P1,P4-tetraphosphate) 2e-06 to 1e-05 M, Km(ATP) 8.6e-05 M, concentration(ATP) 8e-05 to 0.0005 M, concentration(Deoxyadenosine) 1e-05 M, Ki(2'-Deoxyadenonosine 5'-adenosine 5'''-P1,P4-tetraphosphate) 2.9e-06 M
  Deoxyadenosine + ATP => ADP + dAMP; inhibited by dATP; rate law Noncompetitive inhibition; pH 8, 20 °C; concentration(dATP) 0 to 2e-06 M, concentration(ATP) 0.0001 M, Kd(ATP) 8.5e-05 M, Ki(dATP) 4e-07 M, concentration(Deoxyadenosine) 2e-06 to 2e-05 M
  ATP + Deoxyadenosine => ADP + dAMP; inhibited by dATP; rate law Competitive inhibition; pH 8, 20 °C; concentration(Deoxyadenosine) 1e-05 M, concentration(dATP) 0 to 2e-06 M, concentration(ATP) 5e-05 to 0.001 M, Ki(dATP) 9e-07 M
  Deoxyadenosine + ATP => ADP + dAMP; inhibited by 2'-Deoxyadenonosine 5'-adenosine 5'''-P1,P4-tetraphosphate; rate law Ordered Bi Bi with dead-end inhibition; pH 8, 20 °C; Km(ATP) 8.6e-05 M, concentration(2'-Deoxyadenonosine 5'-adenosine 5'''-P1,P4-tetraphosphate) 2e-06 to 1e-05 M, concentration(Deoxyadenosine) 2e-06 to 2e-05 M, Ki(2'-Deoxyadenonosine 5'-adenosine 5'''-P1,P4-tetraphosphate) 2.3e-06 to 2.9e-06 M, concentration(ATP) 8e-05 to 0.0005 M
  Deoxyadenosine + ATP => dAMP + ADP; inhibited by dATP; rate law Ordered Bi Bi with dead-end inhibition; pH 8, 20 °C; concentration(dATP) 0 to 2e-06 M, concentration(ATP) 5e-05 to 0.001 M, Km(ATP) 8.6e-05 M, concentration(Deoxyadenosine) 2e-06 to 2e-05 M, Ki(dATP) 4e-07 to 9e-07 M
Lactobacillus johnsonii: deoxyadenosine kinase (EC 2.7.1.76), LJ_1825 (Q74HC2), LJ_1824 (Q74HC3), LJ_1825 (Q74HC2). Source: Heterodimeric deoxyguanosine kinase/deoxyadenosine kinase of Lactobacillus acidophilus R-26: heterotropic activation of deoxyadenosine kinase subunit implicated by limited proteolysis and affinity labeling (PMID 7947746).
  ATP + Deoxyadenosine => ADP + dAMP; inhibited by P3-[(6-Aminohex-1-yl)-phosphoryl]-dATP; rate law Competitive inhibition; 20 °C; Ki(P3-[(6-Aminohex-1-yl)-phosphoryl]-dATP) 3e-05 M
  ATP + Deoxyadenosine => dAMP + ADP; inhibited by P3-[(6-Aminohex-1-yl)-phosphoryl]-dATP; rate law Noncompetitive inhibition; 20 °C; concentration(ATP) 0.0001 M, Ki(P3-[(6-Aminohex-1-yl)-phosphoryl]-dATP) 3.7e-05 M
  Deoxyadenosine + ATP => ADP + dAMP; inhibited by 8-Azido-Ade; rate law Competitive inhibition; pH 8, 20 °C; concentration(8-Azido-Ade) 1e-05 to 0.0001 M, Ki(8-Azido-Ade) 4e-05 M
Macaca fascicularis: deoxycytidine kinase (EC 2.7.1.74).
  Deoxyadenosine + ATP => ADP + dAMP; rate law Michaelis-Menten; pH 7.5; Km(Deoxyadenosine) 0.0002 M, concentration(ATP) 0.0025 M, Vmax 5e-08 mol s^-1 g^-1
Mus musculus: deoxycytidine kinase (EC 2.7.1.74).
  ATP + Deoxyadenosine => dAMP + ADP; rate law Michaelis-Menten; pH 7.5; concentration(ATP) 0.0025 M, Km(Deoxyadenosine) 2.1e-05 M, Vmax 1.667e-09 mol s^-1 g^-1
  Deoxyadenosine + ATP => dAMP + ADP; rate law Competitive inhibition; pH 7.5; Vmax 1.667e-09 mol s^-1 g^-1, concentration(Deoxyadenosine) 0.0001 M, Ki(2'-Deoxycytidine) 3.3e-07 M, concentration(ATP) 0.0025 M
Mycoplasma mycoides: deoxyadenosine kinase (EC 2.7.1.76), dGUOK (Q93IG4). Source: Novel deoxynucleoside-phosphorylating enzymes in mycoplasmas: evidence for efficient utilization of deoxynucleosides (PMID 11737647).
  Deoxyadenosine + ATP => ADP + dAMP; cofactor Mg2+; rate law Michaelis-Menten; recombinant; pH 7.4, 37 °C; concentration(Mg2+) 0.001 M, kcat 1.48 s^-1, concentration(ATP) 0.001 M, Km(Deoxyadenosine) 1.2e-05 ± 3e-06 M, Vmax 6.142e-05 ± 5.083e-06 mol s^-1 g^-1, kcat/Km(Deoxyadenosine) 1.2e+05 M^-1 s^-1
  Deoxyadenosine + ATP => ADP + dAMP; cofactor Mg2+; rate law Michaelis-Menten; recombinant; pH 7.4, 37 °C; concentration(ATP) 2e-06 to 0.001 M, kcat 0.84 s^-1, concentration(Deoxyadenosine) 0.00025 M, concentration(Mg2+) 0.001 M, Vmax 3.458e-05 ± 1.867e-06 mol s^-1 g^-1, kcat/Km(ATP) 7.6e+04 M^-1 s^-1, Km(ATP) 1.1e-05 ± 2e-06 M
  Deoxyadenosine + ATP => dAMP + ADP; inhibited by Deoxyguanosine; cofactor Mg2+; IC50(2'-Deoxyguanosine) 0.000295 M, concentration(ATP) 0.001 M, concentration(Mg2+) 0.001 M
  ATP + Deoxyadenosine => ADP + dAMP; inhibited by 2'-Deoxycytidine; cofactor Mg2+; concentration(Mg2+) 0.001 M, concentration(ATP) 0.001 M, IC50(2'-Deoxycytidine) 6.7e-05 M
Mycoplasma mycoides: deoxyadenosine kinase (EC 2.7.1.76), dGUOK (Q93IG4). Source: Kinetic mechanism of deoxyadenosine kinase from Mycoplasma determined by surface plasmon resonance technology (PMID 16401080).
  ATP + Deoxyadenosine => ADP + dAMP; cofactor Mg2+; rate law Michaelis-Menten; recombinant; pH 7.4, 22 °C; concentration(Deoxyadenosine) 0.001 M, Km(ATP) 1.6e-05 ± 3e-06 M, concentration(ATP) 5e-06 to 0.002 M, concentration(unknown compound) 0.02 mg/ml, concentration(Mg2+) 0.002 M
  ATP + Deoxyadenosine => dAMP + ADP; cofactor Mg2+; rate law Michaelis-Menten; recombinant; pH 7.4, 22 °C; Km(Deoxyadenosine) 1e-05 ± 2e-06 M, concentration(ATP) 0.001 M, concentration(Deoxyadenosine) 2e-06 to 0.0015 M, concentration(Mg2+) 0.002 M, concentration(unknown compound) 0.02 mg/ml
  ATP + Deoxyadenosine => dAMP + ADP; cofactor Mg2+; rate law Competitive product inhibition; recombinant; pH 7.4, 22 °C; concentration(dAMP) 3.5e-05 to 0.0006 M, concentration(Mg2+) 0.002 M, concentration(unknown compound) 0.02 mg/ml, Ki(dAMP) 0.00167 M
Rattus norvegicus: deoxyadenosine kinase (EC 2.7.1.76). Source: Regulation of deoxynucleoside kinase activities in rat liver mitochondria (PMID 6121703).
  Deoxyadenosine + ATP => ADP + dAMP; tissue liver; rate law Michaelis-Menten; pH 8, 37 °C; Vmax 3.167e-10 ± 1.833e-11 mol s^-1 g^-1, concentration(ATP) 0.01 M, concentration(Deoxyadenosine) 0 to 0.0001 M, Km(Deoxyadenosine) 1.12e-05 M
  Deoxyadenosine + ATP => ADP + dAMP; tissue liver; rate law Michaelis-Menten; pH 8, 37 °C; concentration(Deoxyadenosine) 0 to 0.0001 M, Km(Deoxyadenosine) 1.12e-05 M, concentration(ATP) 0.01 M, Vmax 3.167e-10 ± 1.667e-11 mol s^-1 g^-1
  ATP + Deoxyadenosine => ADP + dAMP; tissue liver; rate law Michaelis-Menten; pH 8, 37 °C; concentration(ATP) 0.01 M, concentration(Deoxyadenosine) 0 to 0.0001 M, Km(Deoxyadenosine) 1.12e-05 M, Vmax 3.333e-10 ± 2.167e-11 mol s^-1 g^-1
  Deoxyadenosine + ATP => ADP + dAMP; tissue liver; rate law Michaelis-Menten; pH 8, 37 °C; concentration(ATP) 0.01 M, Km(Deoxyadenosine) 1.12e-05 M, Vmax 3e-10 ± 2e-11 mol s^-1 g^-1, concentration(Deoxyadenosine) 0 to 0.0001 M
  ATP + Deoxyadenosine => dAMP + ADP; tissue liver; inhibited by 2'-Deoxycytidine; rate law Inhibition; pH 8, 37 °C; concentration(ATP) 0.01 M, Ki(2'-Deoxycytidine) 0.009 M, Vmax 3.167e-10 ± 2.167e-11 mol s^-1 g^-1, concentration(Deoxyadenosine) 0 to 0.0001 M, concentration(2'-Deoxycytidine) 0.0001 M
  Deoxyadenosine + ATP => dAMP + ADP; tissue liver; inhibited by Deoxyguanosine; rate law Inhibition; pH 8, 37 °C; concentration(ATP) 0.01 M, Vmax 3.167e-10 ± 2.167e-11 mol s^-1 g^-1, concentration(Deoxyguanosine) 0.0001 M, Ki(Deoxyguanosine) 0.0011 M, concentration(Deoxyadenosine) 0 to 0.0001 M
  Deoxyadenosine + ATP => dAMP + ADP; tissue liver; inhibited by dATP; rate law Inhibition; pH 8, 37 °C; Vmax 3.167e-10 ± 2.167e-11 mol s^-1 g^-1, concentration(dATP) 0.0005 M, Ki(dATP) 0.0526 M, concentration(ATP) 0.01 M, concentration(Deoxyadenosine) 0 to 0.0001 M
  Deoxyadenosine + ATP => ADP + dAMP; tissue liver; inhibited by dGTP; rate law Inhibition; pH 8, 37 °C; concentration(dGTP) 0.0005 M, Ki(dGTP) 0.0129 M, concentration(ATP) 0.01 M, Vmax 3.167e-10 ± 2.167e-11 mol s^-1 g^-1, concentration(Deoxyadenosine) 0 to 0.0001 M
Staphylococcus aureus: deoxyadenosine kinase (EC 2.7.1.76), dak (Q0H0H0). Source: Deoxyribonucleoside kinases activate nucleoside antibiotics in severely pathogenic bacteria (PMID 17526755).
  ATP + Deoxyadenosine => ADP + dAMP; rate law Michaelis-Menten; recombinant; pH 8; concentration(ATP) 0.0025 M, Km(Deoxyadenosine) 2.92e-05 ± 3.6e-06 M, Vmax 6.833e-05 ± 3.167e-05 mol s^-1 g^-1, kcat/Km(Deoxyadenosine) 6.22e+04 M^-1 s^-1, kcat 1.82 s^-1
Xenopus laevis: deoxynucleoside kinase (EC 2.7.1.145), tk2.S (Q8UVZ9). Source: Deoxyribonucleoside kinases belonging to the thymidine kinase 2 (TK2)-like group vary significantly in substrate specificity, kinetics and feed-back regulation (PMID 11812127).
  ATP + Deoxyadenosine => ADP + dAMP; tissue brain; rate law Michaelis-Menten; recombinant; pH 7.8, 37 °C; Vmax 1.417e-06 katal g^-1, concentration(ATP) 0.00015 M, Km(Deoxyadenosine) 0.0021 M